MNXR176389: RXN-8320.c

Reaction: 1,2-di-(9Z-octadecenoyl)-sn-glycero-3-phosphocholine (MNXM1364449) = 1-(9Z,12Z-octadecadienoyl)-2-(9Z-octadecenoyl)-sn-glycero-3-phosphocholine (MNXM7977)
Not balanced or not checked.
Compounds:
- 1,2-di-(9Z-octadecenoyl)-sn-glycero-3-phosphocholine (MNXM1364449; chebi:74669), C44H84NO8P, charge 0, SMILES CCCCCCCC/C=C\CCCCCCCC(=O)OC[C@H](COP(=O)([O-])OCC[N+](C)(C)C)OC(=O)CCCCCCC/C=C\CCCCCCCC
- 1-(9Z,12Z-octadecadienoyl)-2-(9Z-octadecenoyl)-sn-glycero-3-phosphocholine (MNXM7977; chebi:89597), C44H82NO8P, charge 0, SMILES CCCCC/C=C\C/C=C\CCCCCCCC(=O)OC[C@H](COP(=O)([O-])OCC[N+](C)(C)C)OC(=O)CCCCCCC/C=C\CCCCCCCC
EC numbers: 1.14.99.-

The same reaction in each source database:
- ModelSEED rxn22846 (RXN-8320.c): 1,2-(9Z-octadecenoyl)-sn-glycero-3-phosphocholine = 2 H+ + 1-18:2-2-18:1-phosphatidylcholine
- ModelSEED rxn24809 (RXN-8320.r): 1,2-(9Z-octadecenoyl)-sn-glycero-3-phosphocholine = 2 H+ + 1-18:2-2-18:1-phosphatidylcholine
